L-Leucyl-L-aspartyl-protein
KEGG compound C21457
Also called: N-Terminal L-leucyl-L-aspartyl-[protein]

Properties
Formula: C12H20N3O6R(C2H2NOR)n

Reactions
L-Leucyl-tRNA + L-Aspartyl-protein <=> tRNA(Leu) + L-Leucyl-L-aspartyl-protein (R11548, EC 2.3.2.29)

Cross-references
PubChem: 329728080
